Data on one enzyme class from the literature (BRENDA) (part 2 of 2)
Substrates and products in Rasamsonia emersonii: D-sorbitol + NAD+ -> D-fructose + NADH + H+ [Fernandes 2010]; L-arabinitol + NAD+ -> L-xylulose + NADH + H+ [Fernandes 2010]; xylitol + NAD+ -> D-xylulose + NADH + H+ [Fernandes 2010]
Cofactors in Rasamsonia emersonii: no activity with NADP+ [Fernandes 2010]; NAD+ (specific for NAD+) [Fernandes 2010]
Metals and ions in Rasamsonia emersonii: Zn2+ (structure analysis indicates that enzyme belongs to the family of Zn2+-containing, medium-chain alcohol dehydrogenases. Residues involved in Zn2+ binding are C55, H80, and E165. Thereis a second zinc-binding site C110, C113, C116, and C124) [Fernandes 2010]
KM in Rasamsonia emersonii: 0.06 mM for NAD+ (pH 9, 30°C) [Fernandes 2010]; 13.4 mM for L-arabinitol (pH 9, 30°C) [Fernandes 2010]; 23.3 mM for xylitol (pH 9, 30°C) [Fernandes 2010]; 483.5 mM for D-sorbitol (pH 9, 30°C) [Fernandes 2010]
kcat in Rasamsonia emersonii: 3.25 s-1 for xylitol (pH 9, 30°C) [Fernandes 2010]; 3.7 s-1 for D-sorbitol (pH 9, 30°C) [Fernandes 2010]; 4.7 s-1 for NAD+ (pH 9, 30°C) [Fernandes 2010]; 5.3 s-1 for L-arabinitol (pH 9, 30°C) [Fernandes 2010]
kcat/KM in Rasamsonia emersonii: 0.008 mM-1 s-1 for D-sorbitol (pH 9, 30°C) [Fernandes 2010]; 0.14 mM-1 s-1 for xylitol (pH 9, 30°C) [Fernandes 2010]; 0.39 mM-1 s-1 for L-arabinitol (pH 9, 30°C) [Fernandes 2010]; 78.3 mM-1 s-1 for NAD+ (pH 9, 30°C) [Fernandes 2010]
Subunits in Rasamsonia emersonii: x * 41000, calculated, x * 45000, SDS-PAGE [Fernandes 2010]
Molecular weight in Rasamsonia emersonii: 41000 Da (x * 41000, calculated, x * 45000, SDS-PAGE) [Fernandes 2010]; 45000 Da (x * 41000, calculated, x * 45000, SDS-PAGE) [Fernandes 2010]
pH optimum in Rasamsonia emersonii: 9 [Fernandes 2010]
pH range in Rasamsonia emersonii: 7-11 [Fernandes 2010]
Temperature range in Rasamsonia emersonii: 30-60 °C [Fernandes 2010]
Cloning in Rasamsonia emersonii: expression in Escherichia coli [Fernandes 2010]
Natural substrates and products in Penicillium chrysogenum: L-arabinitol + NAD+ <=> L-xylulose + NADH + H+ [Chiang 1960]; L-arabinitol + NAD+ -> L-xylulose + NADH + H+ [Chiang 1961]
Substrates and products in Penicillium chrysogenum: D-adonitol + NAD+ -> ? [Chiang 1960]; Xylitol + NAD+ -> ? [Chiang 1960]; L-arabinitol + NAD+ -> L-xylulose + NADH [Kim 2010]
Cofactors in Penicillium chrysogenum: NAD+ [Chiang 1960, Kim 2010]; NADH [Chiang 1960]; no activity with NADP+ [Kim 2010]
KM in Penicillium chrysogenum: 0.3 mM for NAD+ (pH 7.0, 22°C) [Kim 2010]; 37 mM for L-arabinitol (pH 7.0, 22°C) [Kim 2010]
kcat in Penicillium chrysogenum: 17.3 s-1 for NAD+ (pH 7.0, 22°C) [Kim 2010]; 18.1 s-1 for L-arabinitol (pH 7.0, 22°C) [Kim 2010]
kcat/KM in Penicillium chrysogenum: 0.32 mM-1 s-1 for L-arabinitol (pH 7.0, 22°C) [Kim 2010]; 57.7 mM-1 s-1 for NAD+ (pH 7.0, 22°C) [Kim 2010]
Specific activity in Penicillium chrysogenum: 25.3 µmol/min/mg (pH 7.0, 22°C) [Kim 2010]
Variants in Penicillium chrysogenum: D212S/I213R (no activity with NAD+, slight activity with NADP+) [Kim 2010]
Temperature optimum in Penicillium chrysogenum: 45 °C [Kim 2010]
Natural substrates and products in Aspergillus oryzae: L-arabinitol + NAD+ -> L-xylulose + NADH + H+ [Mahmud 2013a, Mahmud 2013b]
Substrates and products in Aspergillus oryzae: L-arabinitol + NAD+ -> L-xylulose + NADH + H+ [Suzuki 2005]; ribitol + NAD+ -> ? (93% of the activity with L-arabinitol) [Suzuki 2005]; Xylitol + NAD+ -> ? (17% of the activity with L-arabinitol) [Suzuki 2005]
Cofactors in Aspergillus oryzae: NAD+ (no activities when NADP+ as cofactor) [Suzuki 2005]; NAD+ [Mahmud 2013a, Mahmud 2013b]
Function in Aspergillus oryzae: xylitol production of wild-type and mutant strains, overview [Mahmud 2013a, Mahmud 2013b]
Variants in Aspergillus oryzae: construction of deletion mutants of ladA and ladA-xdhA, to generate mutants with decreased dehydrogenase activities and increased xylitol production. Genomic DNA from Aspergillus oryzae strain KBN616 is used as the template for amplification of the three xdhA and ladA inserts. Activities of xylitol dehydrogenase and xylose reductase in the mutant strains, phenotype, overview [Mahmud 2013a]; construction of deletion mutants of ladA by homologous transformation, to generate mutants with decreased dehydrogenase activities and increased xylitol production. Gene pyrG is used as a selectable marker. Consumption of D-xylose for xdhA2-1 and ladA2-1 is similar to that of KBN616. Mutant ladA2-1 displays the reduced xylitol productivity [Mahmud 2013b]
Temperature optimum in Aspergillus oryzae: 25 °C (assay at) [Mahmud 2013a]
Cloning in Aspergillus oryzae: expression in Escherichia coli [Suzuki 2005]; gene ladA [Mahmud 2013a, Mahmud 2013b]
Natural substrates and products in Aspergillus tubingensis: L-arabinitol + NAD+ -> L-xylulose + NADH + H+ [Nikolaev 2013]
Cofactors in Aspergillus tubingensis: NAD+ [Nikolaev 2013]
Function in Aspergillus tubingensis: malfunction (disruption of the L-arabitol dehydrogenase encoding gene in Aspergillus tubingensis results in increased xylanase production. The xylanase overproducing phenotype is mainly caused by loss of ladA function, while improved xylanase production is mediated by XlnR) [Nikolaev 2013]; malfunction (disruption of the L-arabitol dehydrogenase encoding gene in Aspergillus tubingensis results in increased xylanase production. The xylanase overproducing phenotype is mainly caused by loss of ladA function, while improved xylanase production is mediated by XlnR. The ladA locus is the direct cause of the increased xylanase activity of 3M-43, a pyrA mutant of 3M-43) [Nikolaev 2013]; metabolism (the enzyme is involved in the L-arabinose catabolic pathway) [Nikolaev 2013]
Source tissue in Aspergillus tubingensis: different strains are screened for the enzyme activity, the strains show differing abilities to grow on D-xylose, D-glucose, and L-arabinose, and show L-arabitol dehydrogenase LadA activity, overview [Nikolaev 2013]
Variants in Aspergillus tubingensis: gene disruption of the L-arabitol dehydrogenase encoding gene resulting in increased xylanase production. Complementation with constitutively expressed ladA confirms that the xylanase overproducing phenotype is mainly caused by loss of ladA function, while a knockout of xlnR in the UV mutant demonstrates that improved xylanase production is mediated by XlnR [Nikolaev 2013]
pH optimum in Aspergillus tubingensis: 9.6 (assay at) [Nikolaev 2013]
Temperature optimum in Aspergillus tubingensis: 30 °C (assay at) [Nikolaev 2013]
Cloning in Aspergillus tubingensis: gene ladA, DNA and amino acid sequence determination and analysis [Nikolaev 2013]; gene ladA, DNA and amino acid sequence determination and analysis, construction of strain 3M-43/pyrA, a pyrA mutant of strain 3M-43, in which an intact copy of ladA is inserted under control of the Aspergillus nidulans gpdA promoter. Complementation of the 3M-43 pyrA strain with pGpd:ladA [Nikolaev 2013]
Natural substrates and products in Yarrowia lipolytica: L-arabitol + NAD+ <=> L-xylulose + NADH + H+ [Ryu 2018]
Cofactors in Yarrowia lipolytica: no activity with NADP+/NADPH [Ryu 2018]; NAD+ [Ryu 2018]; NADH [Ryu 2018]
Specific activity in Yarrowia lipolytica: in vitro enzyme activities of ARD, ADH, XLR, and XYL2 of YlSR102 growing on single xylose, single arabinose, and mixed pentose sugars, overview [Ryu 2018]
Function in Yarrowia lipolytica: metabolism (Yarrowia lipolytica strain ATCC MYA-2613 has endogenous enzymes for D-xylose assimilation, but inefficient xylitol dehydrogenase causes Yarrowia lipolytica to assimilate xylose poorly. L-Arabitol dehydrogenase is the rate-limiting step responsible for poor arabinose utilization in Yarrowia lipolytica. Functional roles of native sugar-specific transporters for activating the dormant pentose metabolism in Yarrowia lipolytica, cryptic pentose metabolism and native L-arabinose assimilation pathway, overview. TRP6Yli and TRP22Yli are xylose-specific transporters in Yarrowia lipolytica. L-Arabinose is first reduced into L-arabitol by NAD(P)H-dependent arabinose reductase (ARD), which is then converted into L-xylulose by NAD(P)+-dependent arabitol dehydrogenase (ADH). L-Xylulose is then converted to D-xylitol by NAD(P)H-dependent xylulose reductase (XLR), which is further assimilated to D-xylulose-5-phosphate, a precursor for the pentose-phosphate pathway (PPP)) [Ryu 2018]
Expression in Yarrowia lipolytica: up-regulated (overexpression of native pentose-specific transporters together with the rate-limiting D-xylitol and L-arabitol dehydrogenases, the dormant pentose metabolism of Yarrowia lipolytica is activated, overview. The arabinose assimilation pathway genes are upregulated. Four ARD genes (ARD6, ARD7, ARD8, and ARD9) out of 11 putative ARD genes are upregulated in cell cultures growing on single arabinose by 2.74fold, 10.77fold, 7.21fold, and 5.86fold, respectively, compared to cells grown in single xylose) [Ryu 2018]
Variants in Yarrowia lipolytica: overexpression of native pentose-specific transporters together with the rate-limiting D-xylitol and L-arabitol dehydrogenases, the dormant pentose metabolism of Yarrowia lipolytica is activated, overview. Recombinant overexpression of a heterologous L-arabitol dehydrogenase of Aspergillus oryzae (ADHAoz), in Yarrowia lipolytica strain YlSR157 using the constitutive TEF promoter, ADHAoz is chosen because it exhibits higher activity toward L-arabitol (39.2 mU/mg protein) than D-xylitol (6.54 mU/mg protein). Unlike strain YlSR102, strain YlSR157 grows faster and consumes more sugars when growing on both single arabinose and mixed pentose sugars [Ryu 2018]
Substrates and products in Meyerozyma guilliermondii: L-arabinitol + NAD+ -> L-xylulose + NADH + H+ [Fonseca 2007]; L-arabinitol + NAD+ -> L-xylulose + NADH + H+ (L-arabitol consumption rate by resting cells is of the same order of magnitude as the LAD activity determined for crude cell extracts. The strong accumulation of L-arabitol (intracellular concentration of up to 0.4 M) during aerobic L-arabinose metabolism indicates the existence of a bottleneck at the level of LAD) [Fonseca 2008]
Cofactors in Meyerozyma guilliermondii: NAD+ [Fonseca 2008]
KM in Meyerozyma guilliermondii: 43 mM for L-arabinitol (25°C) [Fonseca 2007]
Specific activity in Meyerozyma guilliermondii: 0.15 µmol/min/mg (25°C) [Fonseca 2007]
Substrates and products in [Candida] arabinofermentans: L-arabinitol + NAD+ -> L-xylulose + NADH + H+ [Fonseca 2007, Fonseca 2008]
Cofactors in [Candida] arabinofermentans: NAD+ [Fonseca 2008]
KM in [Candida] arabinofermentans: 57 mM for L-arabinitol (25°C) [Fonseca 2007]
Specific activity in [Candida] arabinofermentans: 0.93 µmol/min/mg (25°C) [Fonseca 2007]
Substrates and products in Meyerozyma guilliermondii PYCC 3012: L-arabinitol + NAD+ -> L-xylulose + NADH + H+ [Fonseca 2007]; L-arabinitol + NAD+ -> L-xylulose + NADH + H+ (L-arabitol consumption rate by resting cells is of the same order of magnitude as the LAD activity determined for crude cell extracts. The strong accumulation of L-arabitol (intracellular concentration of up to 0.4 M) during aerobic L-arabinose metabolism indicates the existence of a bottleneck at the level of LAD) [Fonseca 2008]
Substrates and products in Meyerozyma caribbica 5XY2: the enzyme exhibits broad specificity to polyols, such as xylitol, D-sorbitol, ribitol (cf. EC 1.1.1.56), and L-arabitol. Xylitol is the preferred substrate, but native and recombinant enzyme McXDH exhibits relative activities toward L-arabinitol of approximately 20% that toward xylitol [Sukpipat 2016]
Natural substrates and products in Aspergillus nidulans: L-arabinitol + NAD+ <=> L-xylulose + NADH + H+ [De Vries 1994]
Substrates and products in [Candida] arabinofermentans PYCC 5603: L-arabinitol + NAD+ -> L-xylulose + NADH + H+ [Fonseca 2007]
Substrates and products in [Candida] arabinofermentans PYCC 5603T: L-arabinitol + NAD+ -> L-xylulose + NADH + H+ [Fonseca 2008]
Substrates and products in Penicillium chrysogenum Wisconsin 54-1255: L-arabinitol + NAD+ -> L-xylulose + NADH [Kim 2010]
Natural substrates and products in Aspergillus oryzae KBN616: L-arabinitol + NAD+ -> L-xylulose + NADH + H+ [Mahmud 2013a]
Natural substrates and products in Trichoderma reesei YSM 768: L-arabinitol + NAD+ -> L-xylulose + NADH + H+ [Singh 2014, Tiwari 2014]
Natural substrates and products in Aspergillus tubingensis 1M-7: L-arabinitol + NAD+ -> L-xylulose + NADH + H+ [Nikolaev 2013]
Natural substrates and products in Aspergillus oryzae P5: L-arabinitol + NAD+ -> L-xylulose + NADH + H+ [Mahmud 2013b]
Natural substrates and products in Yarrowia lipolytica ATCC MYA-2613: L-arabitol + NAD+ <=> L-xylulose + NADH + H+ [Ryu 2018]

Enzyme: EC 1.1.1.12: L-arabinitol 4-dehydrogenase.
Protein in Rasamsonia emersonii: lad (C5J3R8) [Fernandes 2010]
Protein in Penicillium chrysogenum: studied in [Chiang 1960, Chiang 1961]; lad1 (B6HI95) (strain ATCC 28089 /DSM 1075 /Wisconsin 54-1255) [Kim 2010]
Protein in Aspergillus oryzae: ladA (Q763T4) [Suzuki 2005]; ladA (Q763T4) (and uracil auxotroph derivative strain P4) [Mahmud 2013a]; ladA (Q763T4) (a DELTApyrG strain developed from strain KBN616) [Mahmud 2013b]
Names used in Aspergillus oryzae: L-arabitol dehydrogenase [Mahmud 2013a, Mahmud 2013b]; LADA [Mahmud 2013a, Mahmud 2013b]
Protein in Aspergillus tubingensis: H6WCP4, YLR031W (Q07978) (H6WCP4: ladA from strain 1M-7; YLR031W (Q07978): lad A from strain 3M-43) [Nikolaev 2013]
Names used in Aspergillus tubingensis: L-arabitol dehydrogenase [Nikolaev 2013]; LADA [Nikolaev 2013]
Protein in Yarrowia lipolytica: studied in [Ryu 2018]
Names used in Yarrowia lipolytica: ADH [Ryu 2018]; NAD(P)+-dependent arabitol dehydrogenase [Ryu 2018]
Protein in Meyerozyma guilliermondii: analysis of L-arabinose catabolic pathway [Fonseca 2007]; studied in [Fonseca 2008]
Names used in Meyerozyma guilliermondii: LAD [Fonseca 2008]
Protein in [Candida] arabinofermentans: analysis of L-arabinose catabolic pathway [Fonseca 2007]; studied in [Fonseca 2008]
Names used in [Candida] arabinofermentans: LAD [Fonseca 2008]
Protein in Meyerozyma guilliermondii PYCC 3012: analysis of L-arabinose catabolic pathway [Fonseca 2007]; studied in [Fonseca 2008]
Protein in Meyerozyma caribbica 5XY2: A0A1B4XTS0 (pentose-fermenting strain isolated from an alcohol fermentation starter in Thailand) [Sukpipat 2016]; A0A1B4XTS0 (isolated from an alcohol fermentation starter in Thailand) [Sukpipat 2017]
Protein in Aspergillus nidulans: studied in [De Vries 1994]
Protein in [Candida] arabinofermentans PYCC 5603: analysis of L-arabinose catabolic pathway [Fonseca 2007]
Protein in [Candida] arabinofermentans PYCC 5603T: studied in [Fonseca 2008]
Protein in Penicillium chrysogenum Wisconsin 54-1255: lad1 (B6HI95) (strain ATCC 28089 /DSM 1075 /Wisconsin 54-1255) [Kim 2010]
Protein in Aspergillus oryzae KBN616: ladA (Q763T4) (and uracil auxotroph derivative strain P4) [Mahmud 2013a]
Protein in Trichoderma reesei YSM 768: lad1 (Q96V44) (i.e Trichoderma reesei) [Singh 2014, Tiwari 2014]
Protein in Aspergillus tubingensis 1M-7: H6WCP4 (ladA from strain 1M-7) [Nikolaev 2013]
Protein in Aspergillus oryzae P5: ladA (Q763T4) (a DELTApyrG strain developed from strain KBN616) [Mahmud 2013b]
Protein in Yarrowia lipolytica ATCC MYA-2613: studied in [Ryu 2018]

References:
[Chiang 1960] Chiang, C.; Knight, S.G. A new pathway of pentose metabolism (1960), Biochem. Biophys. Res. Commun., 3, 554-559.
[De Vries 1994] De Vries, R.P.; Flipphi, M.J.A.; Witteveen, C.F.B.; Visser, J. Characterization of an Aspergillus nidulans L-arabitol dehydrogenase mutant (1994), FEMS Microbiol. Lett., 123, 83-90.
[Chiang 1961] Chiang, C.; Knight, S.G. L-Arabinose metabolism by cell-free extracts of Penicillium chrysogenum (1961), Biochim. Biophys. Acta, 46, 271-278.
[Suzuki 2005] Suzuki, T.; Tran, L.H.; Yogo, M.; Idota, O.; Kitamoto, N.; Kawai, K.; Takamizawa, K. Cloning and expression of NAD+-dependent L-arabinitol 4-dehydrogenase gene (ladA) of Aspergillus oryzae (2005), J. Biosci. Bioeng., 100, 472-474.
[Fonseca 2007] Fonseca, C.; Romao, R.; Rodrigues de Sousa, H.; Hahn-Hagerdal, B.; Spencer-Martins, I. L-Arabinose transport and catabolism in yeast (2007), FEBS J., 274, 3589-3600.
[Fonseca 2008] Fonseca, C.; Neves, A.R.; Antunes, A.M.; Noronha, J.P.; Hahn-Haegerdal, B.; Santos, H.; Spencer-Martins, I. Use of in vivo 13C nuclear magnetic resonance spectroscopy to elucidate L-arabinose metabolism in yeasts (2008), Appl. Environ. Microbiol., 74, 1845-1855.
[Kim 2010] Kim, B.; Sullivan, R.P.; Zhao, H. Cloning, characterization, and engineering of fungal L-arabinitol dehydrogenases (2010), Appl. Microbiol. Biotechnol., 87, 1407-1414.
[Fernandes 2010] Fernandes, S.; Tuohy, M.G.; Murray, P.G. Cloning, heterologous expression, and characterization of the xylitol and L-arabitol dehydrogenase genes, Texdh and Telad, from the thermophilic fungus Talaromyces emersonii (2010), Biochem. Genet., 48, 480-495.
[Mahmud 2013a] Mahmud, A.; Hattori, K.; Hongwen, C.; Kitamoto, N.; Suzuki, T.; Nakamura, K.; Takamizawa, K. NAD+-dependent xylitol dehydrogenase (xdhA) and L-arabitol-4-dehydrogenase (ladA) deletion mutants of Aspergillus oryzae for improved xylitol production (2013), Biotechnol. Lett., 35, 769-777.
[Sukpipat 2016] Sukpipat, W.; Komeda, H.; Prasertsan, P.; Asano, Y. Purification and characterization of xylitol dehydrogenase with L-arabitol dehydrogenase activity from the newly isolated pentose-fermenting yeast Meyerozyma caribbica 5XY2 (2016), J. Biosci. Bioeng., 123, 20-27.
[Singh 2014] Singh, R.K.; Tiwari, M.K.; Singh, R.; Haw, J.R.; Lee, J.K. Immobilization of L-arabinitol dehydrogenase on aldehyde-functionalized silicon oxide nanoparticles for L-xylulose production (2014), Appl. Microbiol. Biotechnol., 98, 1095-1104.
[Tiwari 2014] Tiwari, M.K.; Singh, R.K.; Gao, H.; Kim, T.; Chang, S.; Kim, H.S.; Lee, J.K. pH-rate profiles of L-arabinitol 4-dehydrogenase from Hypocrea jecorina and its application in L-xylulose production (2014), Bioorg. Med. Chem. Lett., 24, 173-176.
[Nikolaev 2013] Nikolaev, I.; Farmer Hansen, S.; Madrid, S.; de Vries, R.P. Disruption of the L-arabitol dehydrogenase encoding gene in Aspergillus tubingensis results in increased xylanase production (2013), Biotechnol. J., 8, 905-911.
[Mahmud 2013b] Mahmud, A.; Hattori, K.; Hongwen, C.; Kitamoto, N.; Suzuki, T.; Nakamura, K.; Takamizawa, K. Xylitol production by NAD+-dependent xylitol dehydrogenase (xdhA)- and L-arabitol-4-dehydrogenase (ladA)-disrupted mutants of Aspergillus oryzae (2013), J. Biosci. Bioeng., 115, 353-359.
[Ryu 2018] Ryu, S.; Trinh, C.T. Understanding functional roles of native pentose-specific transporters for activating dormant pentose metabolism in Yarrowia lipolytica (2018), Appl. Environ. Microbiol., 84, e02146-17 .
[Sukpipat 2017] Sukpipat, W.; Komeda, H.; Prasertsan, P.; Asano, Y. Purification and characterization of xylitol dehydrogenase with L-arabitol dehydrogenase activity from the newly isolated pentose-fermenting yeast Meyerozyma caribbica 5XY2 (2017), J. Biosci. Bioeng., 123, 20-27 .